a cis,cis-delta19,31-3-oxo-C50:2-[acp] (cpd28414) in ModelSEED biochemistry

formula C64H118N3O10PR2S, charge 0; SMILES *[NH2+][C@@H](COP(=O)([O-])OCC(C)(C)[C@@H](O)C(=O)NCCC(=O)NCCSC(=O)CC(=O)CCCCCCCCCCCCCCC/C=C\CCCCCCCCCC/C=C\CCCCCCCCCCCCCCCCCC)C(*)=O

Synonyms: cis-cis-D19-31-3-oxo-C50-2-ACPs

MetaCyc cis-cis-D19-31-3-oxo-C50-2-ACPs

Formed in:
- Malonyl-acyl-carrierprotein- + a cis,cis-delta17,29-C48:2-[acp] <=> CO2 + Holo-ACP-Synthases + a cis,cis-delta19,31-3-oxo-C50:2-[acp] (rxn26712, EC 2.3.1.179)
- Malonyl-acyl-carrierprotein- + a cis,cis-delta17,29-C48:2-[acp] <=> CO2 + ACP + a cis,cis-delta19,31-3-oxo-C50:2-[acp] (rxn44941)
Consumed in:
- NADPH + H+ + a cis,cis-delta19,31-3-oxo-C50:2-[acp] <=> NADP + a cis,cis-delta19,31-3-hydroxyC50:2-[acp] (rxn26723, EC 1.1.1.100)